Reaction: 3'-Phosphoadenylyl sulfate + p-Nitrophenol <-> Adenosine 3',5'-bisphosphate + 4-Nitrophenyl sulfate (SABIO-RK)
MetaNetX Reaction: MNXR95042

Homo sapiens: aryl sulfotransferase (EC 2.8.2.1).
  - 3'-Phosphoadenylyl sulfate + p-Nitrophenol => Adenosine 3',5'-bisphosphate + 4-Nitrophenyl sulfate; recombinant; pH 7, 37 °C; Km(p-Nitrophenol) 0.0001665 ± 1.58e-05 M, Vmax/Km(p-Nitrophenol) 0.001333 l g^-1 s^-1, Vmax 2.083e-07 ± 1.5e-08 mol s^-1 g^-1
  - p-Nitrophenol + 3'-Phosphoadenylyl sulfate => Adenosine 3',5'-bisphosphate + 4-Nitrophenyl sulfate; recombinant; pH 7, 37 °C; Vmax 1.533e-07 ± 4.167e-09 mol s^-1 g^-1, Km(p-Nitrophenol) 3.6e-07 ± 3e-08 M, Vmax/Km(p-Nitrophenol) 0.4267 l g^-1 s^-1
Homo sapiens: aryl sulfotransferase (EC 2.8.2.1), SULT1A3 (P0DMM9). Source: Mutational Analysis of the Substrate Binding/Catalytic Domains of Human M Form and P Form Phenol Sulfotransferases (PMID 10788459).
  - 3'-Phosphoadenylyl sulfate + p-Nitrophenol => 4-Nitrophenyl sulfate + Adenosine 3',5'-bisphosphate; recombinant; pH 7, 37 °C; concentration(3'-Phosphoadenylyl sulfate) 1.4e-05 M, Vmax/Km(p-Nitrophenol) 6.167e-06 l g^-1 s^-1, Km(p-Nitrophenol) 0.0282 M, Vmax 1.75e-07 mol s^-1 g^-1
  - 3'-Phosphoadenylyl sulfate + p-Nitrophenol => 4-Nitrophenyl sulfate + Adenosine 3',5'-bisphosphate
  - p-Nitrophenol + 3'-Phosphoadenylyl sulfate => 4-Nitrophenyl sulfate + Adenosine 3',5'-bisphosphate
  - p-Nitrophenol + 3'-Phosphoadenylyl sulfate => Adenosine 3',5'-bisphosphate + 4-Nitrophenyl sulfate
Homo sapiens: aryl sulfotransferase (EC 2.8.2.1), SULT1A3 (P0DMM9). Source: Functional characterization of two human sulphotransferase cDNAs that encode monoamine- and phenol-sulphating forms of phenol sulphotransferase: substrate kinetics, thermal-stability and inhibitor-sensitivity studies (PMID 8093002).
  - 3'-Phosphoadenylyl sulfate + p-Nitrophenol => 4-Nitrophenyl sulfate + Adenosine 3',5'-bisphosphate; tissue brain; rate law Michaelis-Menten; recombinant; pH 7, 37 °C; Km(p-Nitrophenol) 0.0022 M, concentration(p-Nitrophenol) 0.0001 to 0.004 M, concentration(3'-Phosphoadenylyl sulfate) 8e-06 M, concentration(unknown compound) 0.01 to 0.2 mg/ml, Vmax 4.333e-08 mol s^-1 g^-1
Homo sapiens: aryl sulfotransferase (EC 2.8.2.1), SULT1A1 (P50225). Source: Analysis of the substrate specificity of human Sulfotransferases SULT1A1 and SULT1A3: Site-directed mutagenesis and kinetic studies (PMID 10441143).
  - p-Nitrophenol + 3'-Phosphoadenylyl sulfate => 4-Nitrophenyl sulfate + Adenosine 3',5'-bisphosphate; rate law Michaelis-Menten; recombinant; pH 7, 37 °C; Vmax 9.683e-06 ± 1.117e-06 mol s^-1 g^-1, concentration(p-Nitrophenol) 1.5e-07 to 0.0045 M, concentration(3'-Phosphoadenylyl sulfate) 5e-08 to 8e-06 M, Km(p-Nitrophenol) 1.1e-06 ± 2e-07 M, Vmax/Km(p-Nitrophenol) 8.8 l g^-1 s^-1
  - p-Nitrophenol + 3'-Phosphoadenylyl sulfate => Adenosine 3',5'-bisphosphate + 4-Nitrophenyl sulfate
Homo sapiens: aryl sulfotransferase (EC 2.8.2.1), SULT1A1 (P50225). Source: Functional characterization of two human sulphotransferase cDNAs that encode monoamine- and phenol-sulphating forms of phenol sulphotransferase: substrate kinetics, thermal-stability and inhibitor-sensitivity studies (PMID 8093002).
  - p-Nitrophenol + 3'-Phosphoadenylyl sulfate => 4-Nitrophenyl sulfate + Adenosine 3',5'-bisphosphate; tissue liver; rate law Michaelis-Menten; recombinant; pH 7, 37 °C; concentration(p-Nitrophenol) 1e-07 to 2e-06 M, concentration(3'-Phosphoadenylyl sulfate) 8e-06 M, Vmax 1.25e-07 mol s^-1 g^-1, concentration(unknown compound) 0.01 to 0.2 mg/ml, Km(p-Nitrophenol) 6e-07 M
  - p-Nitrophenol + 3'-Phosphoadenylyl sulfate => Adenosine 3',5'-bisphosphate + 4-Nitrophenyl sulfate; tissue liver; rate law Michaelis-Menten; recombinant; pH 7, 37 °C; concentration(p-Nitrophenol) 2e-06 M, concentration(unknown compound) 0.01 to 0.2 mg/ml, concentration(3'-Phosphoadenylyl sulfate) 1e-07 to 4e-06 M, Km(3'-Phosphoadenylyl sulfate) 9.8e-07 M
Homo sapiens: aryl sulfotransferase (EC 2.8.2.1), SULT1A1 (P50225), SULT1A2 (P50226). Source: Mutational Analysis of the Substrate Binding/Catalytic Domains of Human M Form and P Form Phenol Sulfotransferases (PMID 10788459).
  - p-Nitrophenol + 3'-Phosphoadenylyl sulfate => Adenosine 3',5'-bisphosphate + 4-Nitrophenyl sulfate
  values for wildtype M-PST, pH 7.0, 37.0 °C: Km(p-Nitrophenol) 0.0282 M
  values for mutant N85K M-PST, pH 7.0, 37.0 °C: Km(p-Nitrophenol) 0.0317 M
  values for mutant D86A M-PST, pH 7.0, 37.0 °C: Km(p-Nitrophenol) 0.0704 M
  values for mutant E89I M-PST, pH 7.0, 37.0 °C: Km(p-Nitrophenol) 0.0206 M
  values for mutant N85K/D86A M-PST, pH 7.0, 37.0 °C: Km(p-Nitrophenol) 0.0215 M
  values for mutant D86A/E89I M-PST, pH 7.0, 37.0 °C: Km(p-Nitrophenol) 0.0241 M
  values for mutant N85K/E89I M-PST, pH 7.0, 37.0 °C: Km(p-Nitrophenol) 0.0345 M
  values for mutant E146A M-PST, pH 7.0, 37.0 °C: Km(p-Nitrophenol) 0.00127 M
  values for mutant D86A/E89I/E146A M-PST, pH 7.0, 37.0 °C: Km(p-Nitrophenol) 0.00121 M
  values for mutant H143Y M-PST, pH 7.0, 37.0 °C: Km(p-Nitrophenol) 0.0313 M
  values for wildtype P-PST, pH 7.0, 37.0 °C: Km(p-Nitrophenol) 0.00053 M
  values for mutant I89E P-PST, pH 7.0, 37.0 °C: Km(p-Nitrophenol) 0.00046 M
  values for mutant A146E P-PST, pH 7.0, 37.0 °C: Km(p-Nitrophenol) 0.00127 M
  values for mutant A86D/I89E P-PST, pH 7.0, 37.0 °C: Km(p-Nitrophenol) 0.00049 M
Homo sapiens: aryl sulfotransferase (EC 2.8.2.1), SULT1A2 (P50226), SULT1A1 (P50225). Source: Mutational Analysis of the Substrate Binding/Catalytic Domains of Human M Form and P Form Phenol Sulfotransferases (PMID 10788459).
  - p-Nitrophenol + 3'-Phosphoadenylyl sulfate => 4-Nitrophenyl sulfate + Adenosine 3',5'-bisphosphate; recombinant; pH 7, 37 °C; concentration(3'-Phosphoadenylyl sulfate) 1.4e-05 M, Vmax/Km(p-Nitrophenol) 0.0002767 l g^-1 s^-1, Vmax 1.468e-07 mol s^-1 g^-1, Km(p-Nitrophenol) 0.00053 M
  - p-Nitrophenol + 3'-Phosphoadenylyl sulfate => 4-Nitrophenyl sulfate + Adenosine 3',5'-bisphosphate
  - 3'-Phosphoadenylyl sulfate + p-Nitrophenol => 4-Nitrophenyl sulfate + Adenosine 3',5'-bisphosphate
Homo sapiens: amine sulfotransferase (EC 2.8.2.3), SULT1A3 (P0DMM9). Source: Analysis of the substrate specificity of human Sulfotransferases SULT1A1 and SULT1A3: Site-directed mutagenesis and kinetic studies (PMID 10441143).
  - p-Nitrophenol + 3'-Phosphoadenylyl sulfate => 4-Nitrophenyl sulfate + Adenosine 3',5'-bisphosphate; rate law Michaelis-Menten; recombinant; pH 7, 37 °C; Vmax 7.283e-06 ± 3.167e-07 mol s^-1 g^-1, Km(p-Nitrophenol) 0.001024 ± 0.000127 M, Vmax/Km(p-Nitrophenol) 0.006667 l g^-1 s^-1, concentration(3'-Phosphoadenylyl sulfate) 5e-08 to 8e-06 M, concentration(p-Nitrophenol) 1.5e-07 to 0.0045 M
  - 3'-Phosphoadenylyl sulfate + p-Nitrophenol => 4-Nitrophenyl sulfate + Adenosine 3',5'-bisphosphate
Homo sapiens: estrone sulfotransferase (EC 2.8.2.4).
  - 3'-Phosphoadenylyl sulfate + p-Nitrophenol => 4-Nitrophenyl sulfate + Adenosine 3',5'-bisphosphate; rate law Michaelis-Menten; recombinant; pH 7, 37 °C; concentration(p-Nitrophenol) 1e-05 to 0.007 M, Vmax 2.265e-06 ± 3.667e-08 mol s^-1 g^-1, concentration(unknown compound) 0.0006 to 0.004 mg/ml, concentration(3'-Phosphoadenylyl sulfate) 2e-05 M, Vmax/Km(p-Nitrophenol) 0.03 l g^-1 s^-1, Km(p-Nitrophenol) 7.66e-05 ± 4e-07 M
Homo sapiens: estrone sulfotransferase (EC 2.8.2.4), SULT1E1 (P49888). Source: Site-directed mutagenesis of the substrate-binding cleft of human estrogen sulfotransferase (PMID 11006110).
  - p-Nitrophenol + 3'-Phosphoadenylyl sulfate => 4-Nitrophenyl sulfate + Adenosine 3',5'-bisphosphate; tissue liver
  - 3'-Phosphoadenylyl sulfate + p-Nitrophenol => Adenosine 3',5'-bisphosphate + 4-Nitrophenyl sulfate; tissue liver
  values for wildtype His-tagged, pH 7.0, 37.0 °C: Km(p-Nitrophenol) 7.66e-05 M
  values for mutant K85A His-tagged, pH 7.0, 37.0 °C: Km(p-Nitrophenol) 0.0006248 M
  values for mutant V145E His-tagged, pH 7.0, 37.0 °C: Km(p-Nitrophenol) 0.0009372 M
Mus musculus: Sulfotransferases (EC 2.8.2).
  - p-Nitrophenol + 3'-Phosphoadenylyl sulfate => Adenosine 3',5'-bisphosphate + 4-Nitrophenyl sulfate; rate law Michaelis-Menten; recombinant; pH 7, 37 °C; Km(p-Nitrophenol) 0.0031 M, concentration(unknown compound) 0.05 mg/ml, Vmax 3.333e-07 mol s^-1 g^-1, concentration(3'-Phosphoadenylyl sulfate) 2.2e-07 to 6.6e-06 M, concentration(p-Nitrophenol) 0.0001 to 0.007 M